Glycolipid (cpd12643) in ModelSEED biochemistry

KEGG C05005

Formed in:
- UDP-N-acetylglucosamine <=> Glycolipid (rxn05838)
- CMP-N-acetylneuraminate <=> Glycolipid (rxn05932)
- UDP-N-acetyl-D-galactosamine <=> Glycolipid (rxn06016)
- CMP-NeuNGc <=> Glycolipid (rxn06639)